Esp8 (MGI:MGI:4937129)
Organism: Mus musculus
Type: Gene Ontology causal activity model

Annotated activities:
- Esp8 has no recorded biological process [GO_REF:0000015]
- Esp8 has pheromone activity; occurs in vomeronasal sensory neuron [PMID 17935991]
- Esp8 has pheromone activity [PMID 17935991]
Other statements:
- Esp8 (located in extracellular region (adjacent to vomeronasal sensory neuron)) [PMID 17935991]